# L13_leader regulon

Organism: Bacillus subtilis subsp. subtilis str. 168
Source: RegPrecise 3
Regulator type: RNA regulatory element
Size: 2 genes in 1 operons
Method: comparative genomics reconstruction; positions are relative to the first gene's start codon

Regulated operons:
- rplM-rpsI. Element: GTATGTATTTCAACC... at -104 (score 55.8). Genes: rplM (BSU01490): 50S ribosomal protein L13; rpsI (BSU01500): SSU ribosomal protein S9p (S16e).

Biological process: Ribosome biogenesis
Regulator family: RF00555
Regulog: L13_leader - Bacillales
